Curated chemical-gene interactions, Comparative Toxicogenomics Database (part 3 of 7)
Organism: Rattus norvegicus

- Pioglitazone inhibits the reaction [the compound results in increased phosphorylation of MAPK8 protein] (PMID 37186242)
- nuciferine inhibits the reaction [the compound results in increased phosphorylation of MAPK9 protein] (PMID 37186242)
- Pioglitazone inhibits the reaction [the compound results in increased phosphorylation of MAPK9 protein] (PMID 37186242)
- nuciferine inhibits the reaction [the compound results in increased expression of MIB2 mRNA] (PMID 37186242)
- nuciferine inhibits the reaction [the compound results in increased expression of MIB2 protein] (PMID 37186242)
- [the compound co-treated with Streptozocin] results in increased expression of MIR33A mRNA (PMID 31468622)
- Ghrelin inhibits the reaction [[the compound co-treated with Streptozocin] results in increased expression of MIR33A mRNA] (PMID 31468622)
- Atorvastatin inhibits the reaction [the compound affects the localization of and results in increased activity of MLXIPL protein] (PMID 19053045)
- Atorvastatin inhibits the reaction [the compound results in increased expression of MLXIPL protein] (PMID 21122807)
- the compound affects the localization of and results in increased activity of MLXIPL protein (PMID 19053045)
- N-(2-(4-bromocinnamylamino)ethyl)-5-isoquinolinesulfonamide inhibits the reaction [Atorvastatin inhibits the reaction [the compound results in increased activity of MLXIPL protein]] (PMID 19053045)
- [Fenofibrate co-treated with Resveratrol] inhibits the reaction [the compound results in decreased expression of MLYCD mRNA] (PMID 26973390)
- Fenofibrate inhibits the reaction [the compound results in decreased expression of MLYCD mRNA] (PMID 26973390)
- Resveratrol inhibits the reaction [the compound results in decreased expression of MLYCD mRNA] (PMID 26973390)
- [the compound co-treated with bisphenol A] results in decreased expression of MPST protein (PMID 26930160)
- [the compound co-treated with bisphenol A] results in increased expression of MSN protein (PMID 26930160)
- Atorvastatin inhibits the reaction [the compound results in increased expression of MT1-PS2 mRNA] (PMID 21122807)
- Atorvastatin inhibits the reaction [the compound results in increased expression of MT2A mRNA] (PMID 21122807)
- [dapagliflozin co-treated with Atorvastatin] inhibits the reaction [[Dietary Fats co-treated with the compound] results in increased expression of and results in increased phosphorylation of MTOR protein] (PMID 34939712)
- [Dietary Fats co-treated with the compound] results in increased expression of and results in increased phosphorylation of MTOR protein (PMID 34939712)
- [the compound co-treated with Copper deficiency] results in decreased expression of MTTP mRNA (PMID 25813056)
- [the compound co-treated with bisphenol A] results in increased expression of MYH9 protein (PMID 26930160)
- [the compound co-treated with bisphenol A] results in increased expression of NDUFA5 protein (PMID 26930160)
- [the compound co-treated with bisphenol A] results in decreased expression of NDUFA9 protein (PMID 26930160)
- tributylhexadecylphosphonium bromide inhibits the reaction [the compound results in increased expression of NFATC4 protein] (PMID 26358169)
- [Atorvastatin co-treated with dapagliflozin] inhibits the reaction [[the compound co-treated with Dietary Fats] results in increased expression of NFE2L2 protein] (PMID 32259528)
- Atorvastatin inhibits the reaction [[the compound co-treated with Dietary Fats] results in increased expression of NFE2L2 protein] (PMID 32259528)
- dapagliflozin inhibits the reaction [[the compound co-treated with Dietary Fats] results in increased expression of NFE2L2 protein] (PMID 32259528)
- [the compound co-treated with Dietary Fats] results in increased expression of NFE2L2 protein (PMID 32259528)
- Allopurinol inhibits the reaction [the compound results in increased phosphorylation of NFKBIA protein] (PMID 24491314)
- bisphenol A promotes the reaction [the compound results in decreased expression of NFKBIA protein] (PMID 31661889)
- Curcumin inhibits the reaction [the compound results in increased degradation of NFKBIA protein] (PMID 26713546)
- the compound promotes the reaction [bisphenol A results in decreased expression of NFKBIA protein] (PMID 31661889)
- Quercetin inhibits the reaction [the compound results in increased phosphorylation of NFKBIA protein] (PMID 24491314)
- Allopurinol inhibits the reaction [the compound results in increased expression of NLRP3 protein] (PMID 22426011)
- [dapagliflozin co-treated with Atorvastatin] inhibits the reaction [[Dietary Fats co-treated with the compound] results in increased expression of NLRP3 protein] (PMID 34939712)
- [Dietary Fats co-treated with the compound] results in increased expression of NLRP3 protein (PMID 34939712)
- Quercetin inhibits the reaction [the compound results in increased expression of NLRP3 protein] (PMID 22426011, 24491314)
- Rutin inhibits the reaction [the compound results in increased expression of NLRP3 protein] (PMID 22426011)
- bisphenol A diglycidyl ether inhibits the reaction [caryophyllene inhibits the reaction [[Dietary Fats co-treated with the compound] results in increased expression of NOS2 protein]] (PMID 30343038)
- caryophyllene inhibits the reaction [[Dietary Fats co-treated with the compound] results in increased expression of NOS2 protein] (PMID 30343038)
- [Dietary Fats co-treated with the compound] results in increased expression of NOS2 protein (PMID 30343038)
- [the compound results in increased expression of NOS2 protein] which results in increased chemical synthesis of Nitric Oxide (PMID 10090849)
- iodopravadoline inhibits the reaction [caryophyllene inhibits the reaction [[Dietary Fats co-treated with the compound] results in increased expression of NOS2 protein]] (PMID 30343038)
- Pioglitazone inhibits the reaction [[Dietary Fats co-treated with the compound] results in increased expression of NOS2 protein] (PMID 30343038)
- Resveratrol inhibits the reaction [the compound results in increased expression of NOS2 mRNA] (PMID 26488877)
- Resveratrol inhibits the reaction [the compound results in increased expression of NOS2 protein] (PMID 26488877)
- [bisphenol A co-treated with the compound] results in increased expression of NOS3 mRNA (PMID 27622962)
- bisphenol A diglycidyl ether inhibits the reaction [caryophyllene inhibits the reaction [[Dietary Fats co-treated with the compound] results in decreased expression of NOS3 protein]] (PMID 30343038)
- caryophyllene inhibits the reaction [[Dietary Fats co-treated with the compound] results in decreased expression of NOS3 protein] (PMID 30343038)
- [Dietary Fats co-treated with the compound] results in decreased expression of NOS3 protein (PMID 30343038)
- Fish Oils inhibits the reaction [the compound results in decreased expression of NOS3 mRNA] (PMID 15752949)
- Fish Oils inhibits the reaction [the compound results in decreased expression of NOS3 protein] (PMID 15752949)
- iodopravadoline inhibits the reaction [caryophyllene inhibits the reaction [[Dietary Fats co-treated with the compound] results in decreased expression of NOS3 protein]] (PMID 30343038)
- Metformin inhibits the reaction [the compound results in decreased phosphorylation of NOS3 protein] (PMID 25108154)
- Pioglitazone inhibits the reaction [[Dietary Fats co-treated with the compound] results in decreased expression of NOS3 protein] (PMID 30343038)
- [Resveratrol co-treated with the compound] results in increased expression of NOS3 mRNA (PMID 26488877)
- Resveratrol inhibits the reaction [the compound results in decreased expression of NOS3 mRNA] (PMID 26488877)
- Resveratrol inhibits the reaction [the compound results in decreased expression of NOS3 protein] (PMID 26488877)
- Resveratrol inhibits the reaction [the compound results in decreased phosphorylation of NOS3 protein] (PMID 25108154)
- dapagliflozin inhibits the reaction [[Streptozocin co-treated with the compound] results in decreased expression of NPHS1 mRNA] (PMID 30551545)
- Metformin inhibits the reaction [[Streptozocin co-treated with the compound] results in decreased expression of NPHS1 mRNA] (PMID 30551545)
- [Streptozocin co-treated with the compound] results in decreased expression of NPHS1 mRNA (PMID 30551545)
- Chlorogenic Acid inhibits the reaction [[Streptozocin co-treated with Dietary Fats co-treated with the compound] results in increased expression of NPPB protein] (PMID 34801538)
- [Streptozocin co-treated with Dietary Fats co-treated with the compound] results in increased expression of NPPB protein (PMID 34801538)
- the compound inhibits the reaction [Cyclic AMP results in increased activity of OAT protein] (PMID 2827574)
- the compound inhibits the reaction [Cyclic AMP results in increased expression of OAT mRNA] (PMID 2827574)
- dapagliflozin inhibits the reaction [[Streptozocin co-treated with the compound] results in increased expression of and results in increased secretion of OGA protein] (PMID 30551545)
- Metformin inhibits the reaction [[Streptozocin co-treated with the compound] results in increased expression of and results in increased secretion of OGA protein] (PMID 30551545)
- [Streptozocin co-treated with the compound] results in increased expression of and results in increased secretion of OGA protein (PMID 30551545)
- Rosiglitazone inhibits the reaction [the compound results in increased expression of PCK1 mRNA] (PMID 19196556)
- Rosiglitazone inhibits the reaction [the compound results in increased expression of PCK1 protein] (PMID 19196556)
- [the compound co-treated with bisphenol A] results in increased expression of PCMT1 protein (PMID 26930160)
- [the compound co-treated with bisphenol A] results in increased expression of PDK1 protein (PMID 26930160)
- Quercetin inhibits the reaction [the compound results in increased expression of PDX1 protein] (PMID 23533474)
- [the compound co-treated with bisphenol A] results in decreased expression of PHB2 protein (PMID 26930160)
- [the compound co-treated with Oleanolic Acid] results in increased expression of PIK3C2G mRNA (PMID 24704288)
- [the compound co-treated with Dietary Fats] results in decreased expression of PIK3R1 protein (PMID 32259528)
- Atorvastatin inhibits the reaction [the compound results in increased expression of PKLR mRNA] (PMID 19053045, 21122807)
- [the compound co-treated with bisphenol A] results in decreased expression of PKM protein (PMID 26930160)
- [dapagliflozin co-treated with Atorvastatin] inhibits the reaction [[Dietary Fats co-treated with the compound] results in increased expression of PLIN2 protein] (PMID 34939712)
- [Dietary Fats co-treated with the compound] results in increased expression of PLIN2 protein (PMID 34939712)
- bisphenol A promotes the reaction [the compound results in decreased expression of PNPLA2 mRNA] (PMID 31661889)
- the compound promotes the reaction [bisphenol A results in decreased expression of PNPLA2 mRNA] (PMID 31661889)
- Allopurinol inhibits the reaction [the compound results in decreased expression of PPARA protein] (PMID 22426011)
- Atorvastatin inhibits the reaction [the compound results in increased expression of PPARA protein] (PMID 12065722)
- [dapagliflozin co-treated with Atorvastatin] inhibits the reaction [[the compound co-treated with Dietary Fats] results in decreased expression of PPARA protein] (PMID 32259528)
- Fenofibrate inhibits the reaction [the compound results in decreased expression of and results in decreased activity of PPARA protein] (PMID 11934685)
- [the compound co-treated with Dietary Fats] results in decreased expression of PPARA protein (PMID 32259528)
- the compound results in decreased expression of and results in decreased activity of PPARA protein (PMID 11934685)
- nuciferine inhibits the reaction [the compound results in decreased expression of PPARA mRNA] (PMID 37186242)
- Quercetin inhibits the reaction [the compound results in decreased expression of PPARA protein] (PMID 22426011)
- Rutin inhibits the reaction [the compound results in decreased expression of PPARA protein] (PMID 22426011)
- Carnitine inhibits the reaction [[Dietary Fats co-treated with the compound] results in decreased expression of PPARG protein] (PMID 30256492)
- [Dietary Fats co-treated with the compound] results in decreased expression of PPARG protein (PMID 30256492)
- Fatty Acids, Omega-3 inhibits the reaction [[Dietary Fats co-treated with the compound] results in decreased expression of PPARG protein] (PMID 30256492)
- geraniol inhibits the reaction [the compound results in decreased activity of PPARG protein] (PMID 25679220)
- Metformin inhibits the reaction [[Dietary Fats co-treated with the compound] results in decreased expression of PPARG protein] (PMID 30256492)
- Pioglitazone inhibits the reaction [the compound results in decreased activity of PPARG protein] (PMID 25679220)
- Rosiglitazone promotes the reaction [the compound results in increased expression of PPARG mRNA] (PMID 19196556)
- [Atorvastatin co-treated with dapagliflozin] inhibits the reaction [[the compound co-treated with Dietary Fats] results in decreased expression of PPARGC1A protein] (PMID 32259528)
- dapagliflozin inhibits the reaction [[the compound co-treated with Dietary Fats] results in decreased expression of PPARGC1A protein] (PMID 32259528)
- [the compound co-treated with Dietary Fats] results in decreased expression of PPARGC1A protein (PMID 32259528)
- [Ozone co-treated with the compound] results in decreased expression of PPARGC1A mRNA (PMID 23968387)
- [Particulate Matter co-treated with the compound] results in decreased expression of PPARGC1A mRNA (PMID 23968387)
- [Particulate Matter co-treated with Ozone co-treated with the compound] results in decreased expression of PPARGC1A mRNA (PMID 23968387)
- Rosiglitazone inhibits the reaction [the compound results in increased expression of PPARGC1A protein] (PMID 19196556)
- [the compound co-treated with bisphenol A] results in increased expression of PRDX6 protein (PMID 26930160)
- [Atorvastatin co-treated with dapagliflozin] inhibits the reaction [[the compound co-treated with Dietary Fats] results in increased expression of and results in increased phosphorylation of PRKCA protein] (PMID 32259528)
- [the compound co-treated with Dietary Fats] results in increased expression of and results in increased phosphorylation of PRKCA protein (PMID 32259528)
- Curcumin inhibits the reaction [the compound results in increased phosphorylation of PRKCQ protein] (PMID 26713546)
- [Atorvastatin co-treated with dapagliflozin] inhibits the reaction [[the compound co-treated with Dietary Fats] results in decreased expression of PRKCZ protein] (PMID 32259528)
- dapagliflozin inhibits the reaction [[the compound co-treated with Dietary Fats] results in decreased expression of PRKCZ protein] (PMID 32259528)
- [the compound co-treated with Dietary Fats] results in decreased expression of PRKCZ protein (PMID 32259528)
- tributylhexadecylphosphonium bromide inhibits the reaction [the compound results in increased expression of PTEN protein] (PMID 26358169)
- Curcumin inhibits the reaction [the compound results in increased expression of PTGS2 protein] (PMID 26713546)
- [dapagliflozin co-treated with Atorvastatin] inhibits the reaction [[Dietary Fats co-treated with the compound] results in increased expression of PTGS2 protein] (PMID 34939712)
- [Dietary Fats co-treated with the compound] results in increased expression of PTGS2 protein (PMID 34939712)
- Kangen-karyu inhibits the reaction [the compound results in increased expression of PTGS2 protein] (PMID 17883899)
- tributylhexadecylphosphonium bromide inhibits the reaction [the compound results in increased expression of PTGS2 protein] (PMID 26358169)
- [the compound co-treated with bisphenol A] results in increased expression of PURA protein (PMID 26930160)
- Allopurinol inhibits the reaction [the compound results in increased expression of PYCARD protein] (PMID 22426011)
- Quercetin inhibits the reaction [the compound results in increased expression of PYCARD protein] (PMID 22426011)
- Rutin inhibits the reaction [the compound results in increased expression of PYCARD protein] (PMID 22426011)
- the compound promotes the reaction [RBMX protein binds to SREBF1 promoter] (PMID 17188681)
- Allopurinol inhibits the reaction [the compound results in increased phosphorylation of RELA protein] (PMID 24491314)
- Betaine inhibits the reaction [the compound results in decreased activity of RELA protein] (PMID 25559852)
- bisphenol A promotes the reaction [the compound results in increased expression of RELA protein] (PMID 31661889)
- [dapagliflozin co-treated with Atorvastatin] inhibits the reaction [[Dietary Fats co-treated with the compound] results in increased expression of RELA protein] (PMID 34939712)
- [Dietary Fats co-treated with the compound] results in increased expression of RELA protein (PMID 34939712)
- the compound promotes the reaction [bisphenol A results in increased expression of RELA protein] (PMID 31661889)
- the compound results in increased expression of and results in increased phosphorylation of RELA protein (PMID 30480462)
- galangin inhibits the reaction [the compound affects the localization of RELA protein] (PMID 21708140)
- Genistein inhibits the reaction [the compound affects the localization of RELA protein] (PMID 21704028)
- Metformin inhibits the reaction [the compound results in increased phosphorylation of RELA protein] (PMID 25108154)
- Quercetin inhibits the reaction [the compound results in increased phosphorylation of RELA protein] (PMID 24491314)
- Resveratrol inhibits the reaction [the compound results in increased phosphorylation of RELA protein] (PMID 25108154)
- Metformin inhibits the reaction [the compound results in increased expression of RETN protein] (PMID 25108154)
- Resveratrol inhibits the reaction [the compound results in increased expression of RETN protein] (PMID 25108154)
- [the compound co-treated with bisphenol A] results in increased expression of S100A11 protein (PMID 26930160)
- Atorvastatin inhibits the reaction [the compound results in increased expression of SCD1 mRNA] (PMID 21122807)
- [the compound co-treated with Copper deficiency] results in decreased expression of SCD1 mRNA (PMID 25813056)
- gadolinium chloride promotes the reaction [[the compound co-treated with Copper deficiency] results in decreased expression of SCD1 mRNA] (PMID 25813056)
- Tea inhibits the reaction [the compound results in increased expression of SCD1 mRNA] (PMID 19193814)
- Atorvastatin inhibits the reaction [the compound results in increased expression of SERPINE1 mRNA] (PMID 21122807)
- Metformin inhibits the reaction [the compound results in increased expression of SERPINE1 protein] (PMID 25108154)
- Progesterone inhibits the reaction [the compound results in increased expression of SERPINE1 mRNA] (PMID 23016136)
- Progesterone inhibits the reaction [the compound results in increased expression of SERPINE1 protein] (PMID 23016136)
- Resveratrol inhibits the reaction [the compound results in increased expression of SERPINE1 protein] (PMID 25108154)
- [6-chloro-2,3,4,9-tetrahydro-1H-carbazole-1-carboxamide results in decreased activity of SIRT1 protein] inhibits the reaction [the compound results in increased abundance of Cholesterol] (PMID 21212096)
- [6-chloro-2,3,4,9-tetrahydro-1H-carbazole-1-carboxamide results in decreased activity of SIRT1 protein] inhibits the reaction [the compound results in increased abundance of Glucose] (PMID 21212096)
- [6-chloro-2,3,4,9-tetrahydro-1H-carbazole-1-carboxamide results in decreased activity of SIRT1 protein] which results in decreased susceptibility to the compound (PMID 21212096)
- [dapagliflozin co-treated with Atorvastatin] inhibits the reaction [[Dietary Fats co-treated with the compound] results in decreased expression of SIRT1 protein] (PMID 34939712)
- [Dietary Fats co-treated with the compound] results in decreased expression of SIRT1 protein (PMID 34939712)
- the compound results in increased expression of and results in increased activity of SIRT1 protein (PMID 21212096)
- Metformin inhibits the reaction [the compound results in decreased expression of SIRT1 protein] (PMID 25108154)
- [Niacinamide results in decreased activity of SIRT1 protein] inhibits the reaction [the compound results in increased abundance of Cholesterol] (PMID 21212096)
- [Niacinamide results in decreased activity of SIRT1 protein] inhibits the reaction [the compound results in increased abundance of Glucose] (PMID 21212096)
- [Niacinamide results in decreased activity of SIRT1 protein] which results in decreased susceptibility to the compound (PMID 21212096)
- Resveratrol inhibits the reaction [the compound results in decreased expression of SIRT1 mRNA] (PMID 26488877)
- Resveratrol inhibits the reaction [the compound results in decreased expression of SIRT1 protein] (PMID 25108154)
- Allopurinol inhibits the reaction [the compound results in decreased expression of SLC22A1 mRNA] (PMID 19605544)
- Allopurinol inhibits the reaction [the compound results in decreased expression of SLC22A1 protein] (PMID 19605544)
- Quercetin inhibits the reaction [the compound results in decreased expression of SLC22A1 mRNA] (PMID 19605544)
- Quercetin inhibits the reaction [the compound results in decreased expression of SLC22A1 protein] (PMID 19605544)
- Rutin inhibits the reaction [the compound results in decreased expression of SLC22A1 mRNA] (PMID 19605544)
- Rutin inhibits the reaction [the compound results in decreased expression of SLC22A1 protein] (PMID 19605544)
- Allopurinol inhibits the reaction [the compound results in increased expression of SLC22A12 mRNA] (PMID 19605544)
- Allopurinol inhibits the reaction [the compound results in increased expression of SLC22A12 protein] (PMID 19605544)
- Quercetin inhibits the reaction [the compound results in increased expression of SLC22A12 mRNA] (PMID 19605544)
- Quercetin inhibits the reaction [the compound results in increased expression of SLC22A12 protein] (PMID 19605544)
- Rutin inhibits the reaction [the compound results in increased expression of SLC22A12 mRNA] (PMID 19605544)
- Rutin inhibits the reaction [the compound results in increased expression of SLC22A12 protein] (PMID 19605544)
- Allopurinol inhibits the reaction [the compound results in decreased expression of SLC22A2 mRNA] (PMID 19605544)
- Allopurinol inhibits the reaction [the compound results in decreased expression of SLC22A2 protein] (PMID 19605544)
- Quercetin inhibits the reaction [the compound results in decreased expression of SLC22A2 mRNA] (PMID 19605544)
- Quercetin inhibits the reaction [the compound results in decreased expression of SLC22A2 protein] (PMID 19605544)
- Rutin inhibits the reaction [the compound results in decreased expression of SLC22A2 mRNA] (PMID 19605544)
- Rutin inhibits the reaction [the compound results in decreased expression of SLC22A2 protein] (PMID 19605544)
- Allopurinol inhibits the reaction [the compound results in decreased expression of SLC22A5 protein] (PMID 22426011)
- Quercetin inhibits the reaction [the compound results in decreased expression of SLC22A5 protein] (PMID 22426011)
- Allopurinol inhibits the reaction [the compound results in decreased expression of SLC22A6 mRNA] (PMID 19605544)
- Allopurinol inhibits the reaction [the compound results in decreased expression of SLC22A6 protein] (PMID 19605544)
- Quercetin inhibits the reaction [the compound results in decreased expression of SLC22A6 mRNA] (PMID 19605544)
- Quercetin inhibits the reaction [the compound results in decreased expression of SLC22A6 protein] (PMID 19605544)
- Rutin inhibits the reaction [the compound results in decreased expression of SLC22A6 mRNA] (PMID 19605544)
- Rutin inhibits the reaction [the compound results in decreased expression of SLC22A6 protein] (PMID 19605544)
- [the compound co-treated with bisphenol A] results in decreased expression of SLC25A5 protein (PMID 26930160)
- Dactinomycin inhibits the reaction [the compound results in increased expression of SLC2A2 mRNA] (PMID 12787936)
- Carnitine inhibits the reaction [[Dietary Fats co-treated with the compound] results in decreased expression of SLC2A4 protein] (PMID 30256492)
- [Dietary Fats co-treated with the compound] results in decreased expression of SLC2A4 protein (PMID 30256492)
- Fatty Acids, Omega-3 inhibits the reaction [[Dietary Fats co-treated with the compound] results in decreased expression of SLC2A4 protein] (PMID 30256492)
- Metformin inhibits the reaction [[Dietary Fats co-treated with the compound] results in decreased expression of SLC2A4 protein] (PMID 30256492)
- 1-((1-O-octadecyl-2-O-methylglycero)phospho)-3-deoxy-myo-inositol inhibits the reaction [the compound results in increased expression of and results in increased activity of SLC2A5 protein] (PMID 15691865)
- 2-(4-morpholinyl)-8-phenyl-4H-1-benzopyran-4-one inhibits the reaction [the compound results in increased expression of and results in increased activity of SLC2A5 protein] (PMID 15691865)
- [[Colforsin results in increased abundance of Cyclic AMP] which results in increased expression of SLC2A5 protein] which results in increased uptake of the compound (PMID 8037665)
- Cycloheximide inhibits the reaction [the compound promotes the reaction [SLC2A5 protein results in increased uptake of the compound]] (PMID 11123204)
- Dactinomycin inhibits the reaction [the compound promotes the reaction [SLC2A5 protein results in increased uptake of the compound]] (PMID 11123204)
- Dactinomycin inhibits the reaction [the compound results in increased expression of SLC2A5 mRNA] (PMID 11123204)
- Dexamethasone promotes the reaction [the compound results in increased activity of SLC2A5 protein] (PMID 18556366)
- Dexamethasone promotes the reaction [the compound results in increased expression of SLC2A5 mRNA] (PMID 18556366)
- the compound analog results in increased activity of [SLC2A5 protein results in increased uptake of the compound] (PMID 11518678)
- the compound promotes the reaction [SLC2A5 protein results in increased transport of the compound] (PMID 9486174)
- the compound promotes the reaction [SLC2A5 protein results in increased uptake of the compound] (PMID 11123204)
- the compound results in increased expression of and results in increased activity of SLC2A5 protein (PMID 15691865)
- Mifepristone inhibits the reaction [Dexamethasone promotes the reaction [the compound results in increased activity of SLC2A5 protein]] (PMID 18556366)
- Mifepristone inhibits the reaction [Dexamethasone promotes the reaction [the compound results in increased expression of SLC2A5 mRNA]] (PMID 18556366)
- SLC2A5 protein results in increased transport of the compound (PMID 15457374, 9486174)
- SLC2A5 protein results in increased uptake of the compound (PMID 11123204, 11518678)
- [Triiodothyronine co-treated with the compound] results in increased expression of SLC2A5 mRNA (PMID 17485832)
- Vanadates inhibits the reaction [the compound results in increased activity of SLC2A5 protein] (PMID 16920846)
- Vanadates inhibits the reaction [the compound results in increased expression of SLC2A5 mRNA] (PMID 16920846)
- Wortmannin inhibits the reaction [the compound results in increased expression of and results in increased activity of SLC2A5 protein] (PMID 15691865)
- Allopurinol inhibits the reaction [the compound results in increased expression of SLC2A9 mRNA SNP] (PMID 19605544)
- Allopurinol inhibits the reaction [the compound results in increased expression of SLC2A9 protein SNP] (PMID 19605544)
- Quercetin inhibits the reaction [the compound results in increased expression of SLC2A9 mRNA SNP] (PMID 19605544)
- Quercetin inhibits the reaction [the compound results in increased expression of SLC2A9 protein SNP] (PMID 19605544)
- Rutin inhibits the reaction [the compound results in increased expression of SLC2A9 mRNA SNP] (PMID 19605544)
- Rutin inhibits the reaction [the compound results in increased expression of SLC2A9 protein SNP] (PMID 19605544)
- the compound inhibits the reaction [Copper deficiency results in increased expression of SLC31A1 protein] (PMID 21781943)
- tungstate promotes the reaction [the compound results in decreased expression of SLC34A2 mRNA] (PMID 18400728)
- Vanadates promotes the reaction [the compound results in decreased expression of SLC34A2 mRNA] (PMID 18400728)
- [Folic Acid affects the susceptibility to the compound] which affects the expression of SLC46A1 mRNA (PMID 31612177)
- [Fenofibrate co-treated with Resveratrol] inhibits the reaction [the compound results in increased expression of SOCS3 mRNA] (PMID 26973390)
- Fenofibrate inhibits the reaction [the compound results in increased expression of SOCS3 mRNA] (PMID 26973390)
- Quercetin inhibits the reaction [the compound results in increased expression of SOCS3 protein] (PMID 22426011, 23533474)
- Resveratrol inhibits the reaction [the compound results in increased expression of SOCS3 mRNA] (PMID 26973390)
- Rutin inhibits the reaction [the compound results in increased expression of SOCS3 protein] (PMID 22426011)
- [the compound co-treated with Copper deficiency] results in decreased expression of SOD1 protein (PMID 21781943)
- [the compound results in increased glycation of SORD protein] which results in decreased activity of SORD protein (PMID 8761460)
- [dapagliflozin co-treated with Atorvastatin] inhibits the reaction [[Dietary Fats co-treated with the compound] results in increased expression of SQSTM1 protein] (PMID 34939712)
- [Dietary Fats co-treated with the compound] results in increased expression of SQSTM1 protein (PMID 34939712)

Compound: Fructose (MeSH D005632)
